Reaction: L-glutamate (MNXM741173) [side 1] = L-glutamate (MNXM741173) [side 2]
Mass and charge balanced. Transport between compartments.
Compounds:
- L-glutamate (MNXM741173; chebi:29985), C5H8NO4, charge -1, SMILES [NH3+][C@@H](CCC(=O)[O-])C(=O)[O-]

The same reaction in each source database:
- BiGG: L-Glutamate [model boundary] = L-Glutamate [extracellular]
- BiGG: L-Glutamate [extracellular] = L-Glutamate [cytosol]
- BiGG: L-Glutamate [cytosol] = L-Glutamate [lysosome]
- BiGG: L-Glutamate [mitochondrion] = L-Glutamate [cytosol]
- BiGG: L-Glutamate [chloroplast] = L-Glutamate [cytosol]
- BiGG: L-Glutamate [periplasm] = L-Glutamate [extracellular]
- BiGG: L-Glutamate [endoplasmic reticulum] = L-Glutamate [cytosol]
- BiGG: L-Glutamate [model boundary] = L-Glutamate [cytosol]
- MetaCyc: L-glutamate [inside] => L-glutamate [outside]
- Rhea: L-glutamate(out) = L-glutamate(in)
- SABIO-RK: L-Glutamate [inside] <=> L-Glutamate [outside]
- ModelSEED: L-Glutamate [inside] = L-Glutamate [outside]
- ModelSEED: L-Glutamate [outside] = L-Glutamate [inside]
- VMH: L-glutamate [extracellular] => L-glutamate [periplasm]
- VMH: L-glutamate [lysosome] => L-glutamate [cytosol]
- VMH: L-glutamate [cytosol] => L-glutamate [endoplasmic reticulum]

Names: L-Glutamate exchange; L-glutamatetransport via diffusion; Glutamate transport, lysosomal; Glutamate transport uniporter mitochondrial; L-glutamatetransport,apicoplast; L-glutamate transport via diffusion (extracellular to periplasm); Intracellular transport; Sink glu L; EX_glu_L_e; GLUtex; General amino acid permease AGP1; Glutamate transport (uniporter); JM_Cre_612; L-glutamate transport via diffusion; R_TCX5; TRANS-RXN-232.cm; TRANS-RXN-234.cd; TRANS-RXNBWI-115362.ce.maizeexp.GLT_GLT

Source identifiers: BiGG EX_glu__L_e, BiGG GLUt3, BiGG GLUt7l, BiGG GLUt7m, BiGG GLUtc, BiGG GLUtex, BiGG GLUtr, BiGG SK_glu__L_c, MetaCyc TRANS-RXN-232, MetaCyc TRANS-RXN-234, Rhea 66336, SABIO-RK 12283, ModelSEED rxn08633, ModelSEED rxn10917, ModelSEED rxn13304, ModelSEED rxn29088, ModelSEED rxn31191, VMH GLU_Ltex, VMH GLUt7l, VMH GLUtr
MetaNetX MNXR145089
